Coenzyme A biosynthesis in Saccharolobus islandicus (strain Y.N.15.51 / Yellowstone #2) (Sulfolobus islandicus)

Class: Cofactor biosynthesis

Member: GTP-dependent dephospho-CoA kinase, gene YN1551_1122, UniProt C3NGG8, EC 2.7.1.237
  3'-dephospho-CoA + GTP = GDP + CoA + H(+) [RHEA:61156]
  Function: Catalyzes the GTP-dependent phosphorylation of the 3'-hydroxyl group of dephosphocoenzyme A to form coenzyme A (CoA).
  Evidence for the pathway: by sequence model
Member: 3-methyl-2-oxobutanoate hydroxymethyltransferase, gene panB (YN1551_2797), UniProt C3NMB9, EC 2.1.2.11
  (6R)-5,10-methylene-5,6,7,8-tetrahydrofolate + 3-methyl-2-oxobutanoate + H2O = 2-dehydropantoate + (6S)-5,6,7,8-tetrahydrofolate [RHEA:11824]
  Cofactors: Mg(2+)
  Location: Cytoplasm
  Evidence for the pathway: by sequence model
